General model of neuroinflammation in epilepsy
Neuroinflammation and Epilepsy: From Pathophysiology to Therapies Based on Repurposing Drugs. Pascual Sanz, et al. Int J Mol Sci. 2024 Apr;25(8). PMC11049926, F4

General model of neuroinflammation in epilepsy. Activation of microglia and astrocytes by hyperactive neurons leads to the release of proinflammatory mediators (TNF, IL-6, IL-1b), and the activation of the NF-kB signaling pathway. In addition, astrocytes release chemokines (CXCL10, CCL2, CCL5) that make their way to the blood. There, they attract different peripheral immune cells (neutrophils, monocytes, and T-lymphocytes) which infiltrate into the brain parenchyma. There, they express different proinflammatory mediators that, on the one hand, enhance the proinflammatory properties of astrocytes and microglia; on the other hand, they worsen the proinflammatory landscape. Eventually, neurons die and release DAMPs, which start the cycle again. Ne—neurons; A—astrocytes; M—microglia; N—neutrophils; Mn—monocytes; T—T-lymphocytes. A simplified seizure–spikes diagram is shown

Automatic matches of the figure's words to Homo sapiens gene names (unchecked): TNF, IL6, IL1B, IFNG, CXCL10, CCL2, CCL5
